Possible Homo sapiens genes, matched automatically to the figure's text: CIB2, CLN3, CIB3, CIB4, BRCA2, RAD51, ATM, ATR, ATRIP, PCNA

Caption: (a) The cell cycle controls the competition between NHEJ and HR in DSB repair. Cell cycle stages are color-coded: Red, HR is least active and green, HR is most active. Cdc28 is the sole CDK responsible for cell cycle progression in S. cerevisiae, and partners with the indicated cyclins. In mammals, six CDKs drive cell cycle progression and their relative importance varies in different tissue types. (b) The DDR results in HR activation and inhibition of cell cycle progression. The relationship between the DDR and the FANC pathway as well as PCNA sumoylation/ubiquitylation is poorly understood.
Paper: Regulation of homologous recombination in eukaryotes. Wolf-Dietrich Heyer, et al. Annu Rev Genet. ;44:113-139. PMC4114321, F3
Pathway figure: Regulation of homologous recombination in eukaryotes
